indican biosynthesis (MetaCyc pathway)

5 reactions in ModelSEED biochemistry, ordered through shared intermediates.

1. 2 NADH + O2 + indol => 2 NAD + cis-indole-2,3-dihydrodiol
  RXN-9819.c, rxn25857
2. cis-indole-2,3-dihydrodiol => H2O + Indoxyl
  RXN-9818.c, rxn25856
3. UDP-glucose + Indoxyl => UDP + H+ + Indican
  R06048, rxn04131; EC 2.4.1.220; dG'0 -18.4 +/- 0.5 kcal/mol (eQuilibrator)
4. NADH + O2 + H+ + indol => NAD + cis-indole-2,3-dihydrodiol
  unnamed reaction, rxn44294
5. Indoxyl + UDP-GLUCOSE => UDP + H+ + Indican
  indoxyl-UDPG glucosyltransferase, rxn17569; EC 2.4.1.220; dG'0 -19.1 +/- 0.4 kcal/mol (eQuilibrator)

Classes: Secondary Metabolite Biosynthesis